Reaction catalysed:
- a 3-(all-trans-polyprenyl)benzene-1,2-diol + S-adenosyl-L-methionine = a 2-methoxy-6-(all-trans-polyprenyl)phenol + S-adenosyl-L-homocysteine + H(+)
Rhea reactions: 3-(all-trans-octaprenyl)benzene-1,2-diol + S-adenosyl-L-methionine = 2-methoxy-6-(all-trans-octaprenyl)phenol + S-adenosyl-L-homocysteine + H(+) (RHEA:27770); a 3-(all-trans-polyprenyl)benzene-1,2-diol + S-adenosyl-L-methionine = a 2-methoxy-6-(all-trans-polyprenyl)phenol + S-adenosyl-L-homocysteine + H(+) (RHEA:31411); 3-(all-trans-heptaprenyl)benzene-1,2-diol + S-adenosyl-L-methionine = 2-methoxy-6-(all-trans-heptaprenyl)phenol + S-adenosyl-L-homocysteine + H(+) (RHEA:44592); 3-(all-trans-nonaprenyl)benzene-1,2-diol + S-adenosyl-L-methionine = 2-methoxy-6-(all-trans-nonaprenyl)phenol + S-adenosyl-L-homocysteine + H(+) (RHEA:44608); 3-(all-trans-decaprenyl)benzene-1,2-diol + S-adenosyl-L-methionine = 2-methoxy-6-(all-trans-decaprenyl)phenol + S-adenosyl-L-homocysteine + H(+) (RHEA:44612); 3-(all-trans-hexaprenyl)benzene-1,2-diol + S-adenosyl-L-methionine = 2-methoxy-6-(all-trans-hexaprenyl)phenol + S-adenosyl-L-homocysteine + H(+) (RHEA:50224)
Pathways recorded on its proteins:
- Cofactor biosynthesis; ubiquinone biosynthesis (244)

Swiss-Prot proteins (244 in 244 organisms):
- Acinetobacter baumannii (strain AB0057): ubiG (B7IBN2)
- Acinetobacter baumannii (strain AB307-0294): ubiG (B7H2Y9)
- Acinetobacter baumannii (strain ACICU): ubiG (B2I023)
- Acinetobacter baumannii (strain AYE): ubiG (B0V5X4)
- Acinetobacter baumannii (strain SDF): ubiG (B0VMN8)
- Acinetobacter baylyi (strain ATCC 33305 / BD413 / ADP1): ubiG (Q6FFY1)
- Actinobacillus pleuropneumoniae serotype 5b (strain L20): ubiG (A3MZ07)
- Actinobacillus pleuropneumoniae serotype 7 (strain AP76): ubiG (B3H0C8)
- Aeromonas salmonicida (strain A449): ubiG (A4SM99)
- Agrobacterium fabrum (strain C58 / ATCC 33970) (Agrobacterium tumefaciens (strain C58)): ubiG (Q8UA66)
- Albidiferax ferrireducens (strain ATCC BAA-621 / DSM 15236 / T118) (Rhodoferax ferrireducens): ubiG (Q21UL3)
- Aliivibrio fischeri (strain ATCC 700601 / ES114) (Vibrio fischeri): ubiG (Q5E5J8)
- Aliivibrio fischeri (strain MJ11) (Vibrio fischeri): ubiG (B5FDT8)
- Alkalilimnicola ehrlichii (strain ATCC BAA-1101 / DSM 17681 / MLHE-1): ubiG (Q0AA73)
- Aromatoleum aromaticum (strain DSM 19018 / LMG 30748 / EbN1) (Azoarcus sp. (strain EbN1)): ubiG (Q5P7U3)
- Azoarcus olearius: ubiG (A1K8Q1)
- Azorhizobium caulinodans (strain ATCC 43989 / DSM 5975 / JCM 20966 / LMG 6465 / NBRC 14845 / NCIMB 13405 / ORS 571): ubiG (A8HVC4)
- Azotobacter vinelandii (strain DJ / ATCC BAA-1303): ubiG (C1DRQ3)
- Bartonella bacilliformis (strain ATCC 35685 / KC583 / Herrer 020/F12,63): ubiG (A1URT5)
- Bartonella henselae (strain ATCC 49882 / DSM 28221 / CCUG 30454 / Houston 1) (Rochalimaea henselae): ubiG (Q6G5K3)
- Bartonella quintana (strain Toulouse) (Rochalimaea quintana): ubiG (Q6G0I1)
- Bartonella tribocorum (strain DSM 28219 / CCUG 45778 / CIP 105476 / IBS 506): ubiG (A9IQF4)
- Bordetella avium (strain 197N): ubiG (Q2L2T5)
- Bordetella bronchiseptica (strain ATCC BAA-588 / NCTC 13252 / RB50) (Alcaligenes bronchisepticus): ubiG (Q7WGT9)
- Bordetella parapertussis (strain 12822 / ATCC BAA-587 / NCTC 13253): ubiG (Q7W5Z6)
- Bordetella pertussis (strain Tohama I / ATCC BAA-589 / NCTC 13251): ubiG (Q7VZG7)
- Bradyrhizobium diazoefficiens (strain JCM 10833 / BCRC 13528 / IAM 13628 / NBRC 14792 / USDA 110): ubiG (Q89XU2)
- Bradyrhizobium sp. (strain ORS 278): ubiG (A4YKT6)
- Brucella abortus (strain 2308): ubiG (Q2YLN5)
- Brucella abortus (strain S19): ubiG (B2S828)
- Brucella anthropi (strain ATCC 49188 / DSM 6882 / CCUG 24695 / JCM 21032 / LMG 3331 / NBRC 15819 / NCTC 12168 / Alc 37) (Ochrobactrum anthropi): ubiG (A6WXQ0)
- Brucella canis (strain ATCC 23365 / NCTC 10854 / RM-666): ubiG (A9M8K8)
- Brucella melitensis biotype 1 (strain ATCC 23456 / CCUG 17765 / NCTC 10094 / 16M): ubiG (Q8YJ98)
- Brucella melitensis biotype 2 (strain ATCC 23457): ubiG (C0RFB8)
- Brucella ovis (strain ATCC 25840 / 63/290 / NCTC 10512): ubiG (A5VSK3)
- Brucella suis (strain ATCC 23445 / NCTC 10510): ubiG (B0CIC6)
- Brucella suis biovar 1 (strain 1330): ubiG (Q8FYK0)
- Burkholderia ambifaria (strain ATCC BAA-244 / DSM 16087 / CCUG 44356 / LMG 19182 / AMMD) (Burkholderia cepacia (strain AMMD)): ubiG (Q0BHA0)
- Burkholderia ambifaria (strain MC40-6): ubiG (B1YV26)
- Burkholderia cenocepacia (strain ATCC BAA-245 / DSM 16553 / LMG 16656 / NCTC 13227 / J2315 / CF5610) (Burkholderia cepacia (strain J2315)): ubiG (B4EB49)
- Burkholderia cenocepacia (strain HI2424): ubiG (A0K5L4)
- Burkholderia lata (strain ATCC 17760 / DSM 23089 / LMG 22485 / NCIMB 9086 / R18194 / 383): ubiG (Q39IG8)
- Burkholderia mallei (strain ATCC 23344): ubiG (Q62M18)
- Burkholderia multivorans (strain ATCC 17616 / 249): ubiG (A9ADW3)
- Burkholderia orbicola (strain AU 1054): ubiG (Q1BY35)
- Burkholderia orbicola (strain MC0-3): ubiG (B1JXR2)
- Burkholderia pseudomallei (strain 1710b): ubiG (Q3JPX1)
- Burkholderia pseudomallei (strain K96243): ubiG (Q63RZ8)
- Burkholderia thailandensis (strain ATCC 700388 / DSM 13276 / CCUG 48851 / CIP 106301 / E264): ubiG (Q2SY32)
- Burkholderia vietnamiensis (strain G4 / LMG 22486) (Burkholderia cepacia (strain R1808)): ubiG (A4JCG7)
- Caulobacter sp. (strain K31): ubiG (B0SW81)
- Caulobacter vibrioides (strain ATCC 19089 / CIP 103742 / CB 15) (Caulobacter crescentus): ubiG (Q9A9X1)
- Caulobacter vibrioides (strain NA1000 / CB15N) (Caulobacter crescentus): ubiG (B8H209)
- Cereibacter sphaeroides (strain ATCC 17023 / DSM 158 / JCM 6121 / CCUG 31486 / LMG 2827 / NBRC 12203 / NCIMB 8253 / ATH 2.4.1.) (Rhodobacter sphaeroides): ubiG (Q3IYM5)
- Cereibacter sphaeroides (strain ATCC 17025 / ATH 2.4.3) (Rhodobacter sphaeroides): ubiG (A4WW91)
- Cereibacter sphaeroides (strain ATCC 17029 / ATH 2.4.9) (Rhodobacter sphaeroides): ubiG (A3PNM3)
- Cereibacter sphaeroides (strain KD131 / KCTC 12085) (Rhodobacter sphaeroides): ubiG (B9KPP7)
- Chelativorans sp. (strain BNC1): ubiG (Q11E01)
- Chromobacterium violaceum (strain ATCC 12472 / DSM 30191 / JCM 1249 / CCUG 213 / NBRC 12614 / NCIMB 9131 / NCTC 9757 / MK): ubiG (Q7NZ91)
- Citrobacter koseri (strain ATCC BAA-895 / CDC 4225-83 / SGSC4696): ubiG (A8ADY5)
- Colwellia psychrerythraea (strain 34H / ATCC BAA-681) (Vibrio psychroerythus): ubiG (Q482G8)
- Coxiella burnetii (strain CbuG_Q212) (Coxiella burnetii (strain Q212)): ubiG (B6J1W2)
- Coxiella burnetii (strain CbuK_Q154) (Coxiella burnetii (strain Q154)): ubiG (B6J5Y2)
- Coxiella burnetii (strain Dugway 5J108-111): ubiG (A9KGL7)
- Coxiella burnetii (strain RSA 331 / Henzerling II): ubiG (A9NBI0)
- Coxiella burnetii (strain RSA 493 / Nine Mile phase I): ubiG (Q820B5)
- Cronobacter sakazakii (strain ATCC BAA-894) (Enterobacter sakazakii): ubiG (A7MPA9)
- Cupriavidus pinatubonensis (strain JMP 134 / LMG 1197) (Cupriavidus necator (strain JMP 134)): ubiG (Q46Y42)
- Dechloromonas aromatica (strain RCB): ubiG (Q47GP8)
- Dinoroseobacter shibae (strain DSM 16493 / NCIMB 14021 / DFL 12): ubiG (A8LQ43)
- Enterobacter sp. (strain 638): ubiG (A4WCN5)
- Erwinia tasmaniensis (strain DSM 17950 / CFBP 7177 / CIP 109463 / NCPPB 4357 / Et1/99): ubiG (B2VIL6)
- Escherichia coli (strain 55989 / EAEC): ubiG (B7LAP9)
- Escherichia coli (strain ATCC 8739 / DSM 1576 / NBRC 3972 / NCIMB 8545 / WDCM 00012 / Crooks): ubiG (B1IXV6)
- Escherichia coli (strain K12 / DH10B): ubiG (B1X8C6)
- Escherichia coli (strain K12 / MC4100 / BW2952): ubiG (C4ZU73)
- Escherichia coli (strain K12): ubiG (P17993)
- Escherichia coli (strain SE11): ubiG (B6I7I7)
- Escherichia coli (strain SMS-3-5 / SECEC): ubiG (B1LLI3)
- Escherichia coli (strain UTI89 / UPEC): ubiG (Q1R9I4)
- Escherichia coli O127:H6 (strain E2348/69 / EPEC): ubiG (B7UFP4)
- Escherichia coli O139:H28 (strain E24377A / ETEC): ubiG (A7ZP50)
- Escherichia coli O157:H7: ubiG (Q8XE29)
- Escherichia coli O157:H7 (strain EC4115 / EHEC): ubiG (B5YX17)
- Escherichia coli O17:K52:H18 (strain UMN026 / ExPEC): ubiG (B7N5J4)
- Escherichia coli O45:K1 (strain S88 / ExPEC): ubiG (B7MFZ8)
- Escherichia coli O6:H1 (strain CFT073 / ATCC 700928 / UPEC): ubiG (Q8FFP0)
- Escherichia coli O6:K15:H31 (strain 536 / UPEC): ubiG (Q0TFL0)
- Escherichia coli O7:K1 (strain IAI39 / ExPEC): ubiG (B7NN47)
- Escherichia coli O8 (strain IAI1): ubiG (B7M5R7)
- Escherichia coli O81 (strain ED1a): ubiG (B7MXR3)
- Escherichia coli O9:H4 (strain HS): ubiG (A8A296)
- Escherichia fergusonii (strain ATCC 35469 / DSM 13698 / CCUG 18766 / IAM 14443 / JCM 21226 / LMG 7866 / NBRC 102419 / NCTC 12128 / CDC 0568-73): ubiG (B7LM95)
- Glaesserella parasuis serovar 5 (strain SH0165) (Haemophilus parasuis): ubiG (B8F4B1)
- Haemophilus ducreyi (strain 35000HP / ATCC 700724): ubiG (Q7VKW2)
- Hahella chejuensis (strain KCTC 2396): ubiG (Q2SE61)
- Histophilus somni (strain 129Pt) (Haemophilus somnus): ubiG (Q0I3Y4)
- Histophilus somni (strain 2336) (Haemophilus somnus): ubiG (B0UUV6)
- Hydrogenovibrio crunogenus (strain DSM 25203 / XCL-2) (Thiomicrospira crunogena): ubiG (Q31GD8)
- Idiomarina loihiensis (strain ATCC BAA-735 / DSM 15497 / L2-TR): ubiG (Q5QZ53)
- Jannaschia sp. (strain CCS1): ubiG (Q28VP7)
- Klebsiella pneumoniae subsp. pneumoniae (strain ATCC 700721 / MGH 78578): ubiG (A6TBT7)
- Klebsiella variicola (strain 342) (Klebsiella pneumoniae): ubiG (B5XNZ3)
- Leptothrix cholodnii (strain ATCC 51168 / LMG 8142 / SP-6) (Leptothrix discophora (strain SP-6)): ubiG (B1Y2L3)
- Maricaulis maris (strain MCS10) (Caulobacter maris): ubiG (Q0AME1)
- Marinobacter nauticus (strain ATCC 700491 / DSM 11845 / VT8) (Marinobacter aquaeolei): ubiG (A1U3K1)
- Mesorhizobium japonicum (strain LMG 29417 / CECT 9101 / MAFF 303099) (Mesorhizobium loti (strain MAFF 303099)): ubiG (Q98G87)
- Methylobacterium nodulans (strain LMG 21967 / CNCM I-2342 / ORS 2060): ubiG (B8IUB0)
- Methylobacterium sp. (strain 4-46): ubiG (B0UAV0)
- Methylocella silvestris (strain DSM 15510 / CIP 108128 / LMG 27833 / NCIMB 13906 / BL2): ubiG (B8EI29)
- Methylococcus capsulatus (strain ATCC 33009 / NCIMB 11132 / Bath): ubiG (Q609G2)
- Neisseria meningitidis serogroup A / serotype 4A (strain DSM 15465 / Z2491): ubiG (Q9JWE6)
- Neisseria meningitidis serogroup B (strain ATCC BAA-335 / MC58): ubiG (Q9JXI7)
- Neisseria meningitidis serogroup C (strain 053442): ubiG (A9M0C4)
- Nitrobacter winogradskyi (strain ATCC 25391 / DSM 10237 / CIP 104748 / NCIMB 11846 / Nb-255): ubiG (Q3SVP3)
- Nitrosococcus oceani (strain ATCC 19707 / BCRC 17464 / JCM 30415 / NCIMB 11848 / C-107): ubiG (Q3J8U2)
- Nitrosomonas europaea (strain ATCC 19718 / CIP 103999 / KCTC 2705 / NBRC 14298): ubiG (Q81ZZ2)
- Nitrosospira multiformis (strain ATCC 25196 / NCIMB 11849 / C 71): ubiG (Q2Y6Z3)
- Paraburkholderia phymatum (strain DSM 17167 / CIP 108236 / LMG 21445 / STM815) (Burkholderia phymatum): ubiG (B2JEZ6)
- Paraburkholderia phytofirmans (strain DSM 17436 / LMG 22146 / PsJN) (Burkholderia phytofirmans): ubiG (B2T641)
- Paraburkholderia xenovorans (strain LB400): ubiG (Q13VB4)
- Paracidovorax citrulli (strain AAC00-1) (Acidovorax citrulli): ubiG (A1TSA0)
- Paramagnetospirillum magneticum (strain ATCC 700264 / AMB-1) (Magnetospirillum magneticum): ubiG (Q2W6W0)
- Parvibaculum lavamentivorans (strain DS-1 / DSM 13023 / NCIMB 13966): ubiG (A7HTX8)
- Pasteurella multocida (strain Pm70): ubiG (Q9CMI6)
- Pectobacterium atrosepticum (strain SCRI 1043 / ATCC BAA-672) (Erwinia carotovora subsp. atroseptica): ubiG (Q6D7X5)
- Pectobacterium carotovorum subsp. carotovorum (strain PC1): ubiG (C6DBN5)
- Pelagibacter ubique (strain HTCC1062): ubiG (Q4FNA2)
- Photobacterium profundum (strain SS9): ubiG (Q6LPD7)
- Photorhabdus laumondii subsp. laumondii (strain DSM 15139 / CIP 105565 / TT01) (Photorhabdus luminescens subsp. laumondii): ubiG (Q7N2M5)
- Proteus mirabilis (strain HI4320): ubiG (B4EZ30)
- Pseudoalteromonas translucida (strain TAC 125): ubiG (Q3ILA5)
- Pseudomonas aeruginosa (strain ATCC 15692 / DSM 22644 / CIP 104116 / JCM 14847 / LMG 12228 / 1C / PRS 101 / PAO1): ubiG (Q9HZ63)
- Pseudomonas aeruginosa (strain LESB58): ubiG (B7V9J5)
- Pseudomonas aeruginosa (strain UCBPP-PA14): ubiG (Q02PX7)
- Pseudomonas entomophila (strain DSM 28517 / CCUG 61470 / CECT 7985 / L48): ubiG (Q1IDA6)
- Pseudomonas fluorescens (strain ATCC BAA-477 / NRRL B-23932 / Pf-5): ubiG (Q4K8M4)
- Pseudomonas fluorescens (strain Pf0-1): ubiG (Q3K8T6)
- Pseudomonas fluorescens (strain SBW25): ubiG (C3K6J1)
- Pseudomonas paraeruginosa (strain DSM 24068 / PA7) (Pseudomonas aeruginosa (strain PA7)): ubiG (A6V2Q4)
- Pseudomonas putida (strain ATCC 47054 / DSM 6125 / CFBP 8728 / NCIMB 11950 / KT2440): ubiG (Q88M10)
- Pseudomonas putida (strain ATCC 700007 / DSM 6899 / JCM 31910 / BCRC 17059 / LMG 24140 / F1): ubiG (A5W7G3)
- Pseudomonas putida (strain GB-1): ubiG (B0KTX4)
- Pseudomonas putida (strain W619): ubiG (B1J5G4)
- Pseudomonas savastanoi pv. phaseolicola (strain 1448A / Race 6) (Pseudomonas syringae pv. phaseolicola (strain 1448A / Race 6)): ubiG (Q48FM4)
- Pseudomonas syringae pv. syringae (strain B728a): ubiG (Q4ZQ90)
- Pseudomonas syringae pv. tomato (strain ATCC BAA-871 / DC3000): ubiG (Q885T9)
- Psychrobacter arcticus (strain DSM 17307 / VKM B-2377 / 273-4): ubiG (Q4FVG3)
- Psychrobacter cryohalolentis (strain ATCC BAA-1226 / DSM 17306 / VKM B-2378 / K5): ubiG (Q1QEI9)
- Ralstonia nicotianae (strain ATCC BAA-1114 / GMI1000) (Ralstonia solanacearum): ubiG (Q8Y0Z5)
- Rhizobium etli (strain ATCC 51251 / DSM 11541 / JCM 21823 / NBRC 15573 / CFN 42): ubiG (Q2K3S8)
- Rhizobium etli (strain CIAT 652): ubiG (B3PP83)
- Rhizobium johnstonii (strain DSM 114642 / LMG 32736 / 3841) (Rhizobium leguminosarum bv. viciae): ubiG (Q1MBA9)
- Rhizobium leguminosarum bv. trifolii (strain WSM2304): ubiG (B5ZRR7)
- Rhizobium meliloti (strain 1021) (Ensifer meliloti) (Sinorhizobium meliloti): ubiG (Q92MK1)
- Rhizobium rhizogenes (strain K84 / ATCC BAA-868) (Agrobacterium radiobacter): ubiG (B9JB78)
- Rhodopseudomonas palustris (strain ATCC BAA-98 / CGA009): ubiG (Q6NC69)
- Rhodopseudomonas palustris (strain BisA53): ubiG (Q07VB6)
- Rhodopseudomonas palustris (strain BisB18): ubiG (Q21BZ6)
- Rhodopseudomonas palustris (strain BisB5): ubiG (Q13EZ9)
- Rhodopseudomonas palustris (strain HaA2): ubiG (Q2J419)
- Rhodopseudomonas palustris (strain TIE-1): ubiG (B3QCF3)
- Rhodospirillum rubrum (strain ATCC 11170 / ATH 1.1.1 / DSM 467 / LMG 4362 / NCIMB 8255 / S1): ubiG (Q2RWE9)
- Rickettsia akari (strain Hartford): ubiG (A8GPB1)
- Rickettsia bellii (strain OSU 85-389): ubiG (A8GX11)
- Rickettsia bellii (strain RML369-C): ubiG (Q1RJC7)
- Rickettsia canadensis (strain McKiel): ubiG (A8EY40)
- Rickettsia conorii (strain ATCC VR-613 / Malish 7): ubiG (Q92H07)
- Rickettsia felis (strain ATCC VR-1525 / URRWXCal2) (Rickettsia azadi): ubiG (Q4UME7)
- Rickettsia prowazekii (strain Madrid E): ubiG (Q9ZCT9)
- Rickettsia typhi (strain ATCC VR-144 / Wilmington): ubiG (Q68WB5)
- Roseobacter denitrificans (strain ATCC 33942 / OCh 114) (Erythrobacter sp. (strain OCh 114)) (Roseobacter denitrificans): ubiG (Q16D32)
- Ruegeria pomeroyi (strain ATCC 700808 / DSM 15171 / DSS-3) (Silicibacter pomeroyi): ubiG (Q5LWM6)
- Ruegeria sp. (strain TM1040) (Silicibacter sp.): ubiG (Q1GCH8)
- Saccharophagus degradans (strain 2-40 / ATCC 43961 / DSM 17024): ubiG (Q21IR9)
- Salmonella agona (strain SL483): ubiG (B5EYW1)
- Salmonella arizonae (strain ATCC BAA-731 / CDC346-86 / RSK2980): ubiG (A9MJY3)
- Salmonella choleraesuis (strain SC-B67): ubiG (Q57M77)
- Salmonella dublin (strain CT_02021853): ubiG (B5FNR7)
- Salmonella enteritidis PT4 (strain P125109): ubiG (B5R249)
- Salmonella gallinarum (strain 287/91 / NCTC 13346): ubiG (B5RCA1)
- Salmonella heidelberg (strain SL476): ubiG (B4TBE3)
- Salmonella newport (strain SL254): ubiG (B4SYU8)
- Salmonella paratyphi A (strain AKU_12601): ubiG (B5BCS0)
- Salmonella paratyphi A (strain ATCC 9150 / SARB42): ubiG (Q5PCY1)
- Salmonella paratyphi C (strain RKS4594): ubiG (C0Q093)
- Salmonella schwarzengrund (strain CVM19633): ubiG (B4TPG0)
- Salmonella typhi: ubiG (Q8Z560)
- Salmonella typhimurium (strain LT2 / SGSC1412 / ATCC 700720): ubiG (P37431)
- Serratia proteamaculans (strain 568): ubiG (A8GGX8)
- Shewanella amazonensis (strain ATCC BAA-1098 / SB2B): ubiG (A1S6C9)
- Shewanella baltica (strain OS155 / ATCC BAA-1091): ubiG (A3D499)
- Shewanella baltica (strain OS185): ubiG (A6WNN7)
- Shewanella baltica (strain OS195): ubiG (A9L2Y4)
- Shewanella baltica (strain OS223): ubiG (B8EA88)
- Shewanella halifaxensis (strain HAW-EB4): ubiG (B0TT38)
- Shewanella oneidensis (strain ATCC 700550 / JCM 31522 / CIP 106686 / LMG 19005 / NCIMB 14063 / MR-1): ubiG (Q8EEG9)
- Shewanella pealeana (strain ATCC 700345 / ANG-SQ1): ubiG (A8H499)
- Shewanella putrefaciens (strain CN-32 / ATCC BAA-453): ubiG (A4Y759)
- Shewanella sp. (strain ANA-3): ubiG (A0KWN3)
- Shewanella sp. (strain MR-4): ubiG (Q0HIX5)
- Shewanella sp. (strain MR-7): ubiG (Q0HV07)
- Shewanella sp. (strain W3-18-1): ubiG (A1RJD1)
- Shigella boydii serotype 18 (strain CDC 3083-94 / BS512): ubiG (B2TW20)
- Shigella boydii serotype 4 (strain Sb227): ubiG (Q31Z65)
- Shigella dysenteriae serotype 1 (strain Sd197): ubiG (Q32DV8)
- Shigella flexneri: ubiG (Q820C5)
- Shigella flexneri serotype 5b (strain 8401): ubiG (Q0T2P9)
- Shigella sonnei (strain Ss046): ubiG (Q3YZX6)
- Sinorhizobium fredii (strain NBRC 101917 / NGR234): ubiG (C3MHQ9)
- Sinorhizobium medicae (strain WSM419) (Ensifer medicae): ubiG (A6UCF6)
- Sodalis glossinidius (strain morsitans): ubiG (Q2NSL7)
- Stutzerimonas stutzeri (strain A1501) (Pseudomonas stutzeri): ubiG (A4VLX7)
- Thiobacillus denitrificans (strain ATCC 25259 / T1): ubiG (Q3SK91)
- Vibrio atlanticus (strain LGP32) (Vibrio splendidus (strain Mel32)): ubiG (B7VGS0)
- Vibrio campbellii (strain ATCC BAA-1116): ubiG (A7MU79)
- Vibrio cholerae serotype O1 (strain ATCC 39315 / El Tor Inaba N16961): ubiG (Q9KSJ9)
- Vibrio cholerae serotype O1 (strain ATCC 39541 / Classical Ogawa 395 / O395): ubiG (A5F1U0)
- Vibrio cholerae serotype O1 (strain M66-2): ubiG (C3LLV3)
- Vibrio parahaemolyticus serotype O3:K6 (strain RIMD 2210633): ubiG (Q87ND5)
- Vibrio vulnificus (strain CMCP6): ubiG (Q8D8E0)
- Vibrio vulnificus (strain YJ016): ubiG (Q7MM27)
- Xanthomonas campestris pv. campestris (strain 8004): ubiG (Q4UVL4)
- Xanthomonas campestris pv. campestris (strain ATCC 33913 / DSM 3586 / NCPPB 528 / LMG 568 / P 25): ubiG (Q8P8H2)
- Xanthomonas campestris pv. campestris (strain B100): ubiG (B0RS27)
- Xanthomonas citri pv. citri (strain 306): ubiG (Q8PK00)
- Xanthomonas euvesicatoria pv. vesicatoria (strain 85-10) (Xanthomonas campestris pv. vesicatoria): ubiG (Q3BSF8)
- Xanthomonas oryzae pv. oryzae (strain KACC10331 / KXO85): ubiG (Q5GZB5)
- Xanthomonas oryzae pv. oryzae (strain MAFF 311018): ubiG (Q2P2C4)
- Xanthomonas oryzae pv. oryzae (strain PXO99A): ubiG (B2SHS9)
- Xylella fastidiosa (strain 9a5c): ubiG (Q9PAM5)
- Xylella fastidiosa (strain M12): ubiG (B0U3W1)
- Xylella fastidiosa (strain M23): ubiG (B2I705)
- Xylella fastidiosa (strain Temecula1 / ATCC 700964): ubiG (Q87BG5)
- Yersinia enterocolitica serotype O:8 / biotype 1B (strain NCTC 13174 / 8081): ubiG (A1JLA0)
- Yersinia pestis: ubiG (Q8ZGR6)
- Yersinia pestis (strain Pestoides F): ubiG (A4TNI8)
- Yersinia pestis bv. Antiqua (strain Angola): ubiG (A9R284)
- Yersinia pestis bv. Antiqua (strain Antiqua): ubiG (Q1C9H5)
- Yersinia pestis bv. Antiqua (strain Nepal516): ubiG (Q1CFZ1)
- Yersinia pseudotuberculosis serotype I (strain IP32953): ubiG (Q66CZ4)
- Yersinia pseudotuberculosis serotype IB (strain PB1/+): ubiG (B2K9A4)
- Yersinia pseudotuberculosis serotype O:1b (strain IP 31758): ubiG (A7FKF4)
- Yersinia pseudotuberculosis serotype O:3 (strain YPIII): ubiG (B1JS96)

This is EC 2.1.1.222, 2-polyprenyl-6-hydroxyphenol methylase.
Other names: 2-octaprenyl-6-hydroxyphenol methylase
Class: Transferases (EC 2.-.-.-) > Transferring one-carbon groups (EC 2.1.-.-) > Methyltransferases (EC 2.1.1.-)
Comments:
- UbiG catalyzes both methylation steps in ubiquinone biosynthesis in Escherichia coli.
- The second methylation is classified as EC 2.1.1.64.
- In eukaryotes Coq3 catalyzes the two methylation steps in ubiquinone biosynthesis.
- However, while the second methylation is common to both enzymes, the first methylation by Coq3 occurs at a different position within the pathway, and thus involves a different substrate and is classified as EC 2.1.1.114.
- The substrate of the eukaryotic enzyme (3,4-dihydroxy-5-all-trans-polyprenylbenzoate) differs by an additional carboxylate moiety.
